# Galangin
KEGG compound C10044
Also called: 3,5,7-Trihydroxyflavone

## Properties
Formula: C15H10O5
Exact mass: 270.0528
Mol weight: 270.24

## Reactions
Pinobanksin + 2-Oxoglutarate + Oxygen <=> Galangin + Succinate + CO2 + H2O (R08082, EC 1.14.20.6)

## Pathways
Flavonoid biosynthesis (map00941)

## Classification
Lipids > PK  Polyketides > PK12 Flavonoids > PK1211 Flavones and Flavonols

## Cross-references
CAS: 548-83-4
PubChem: 12230
LIPIDMAPS: LMPK12111653
KNApSAcK: C00004533
PDB-CCD: KMC[PDBj]
NIKKAJI: J1.607A
